Automatic matches of the figure's words to Homo sapiens gene names (unchecked): NES, FDPS, MVD, CHM

Caption: Analysis of DAMs and DEGs in E. adenophorum. (A–C) DAMs identified in the phenylpropanoid metabolic pathway, DAMs identified in the flavonoid metabolic pathway, and DAMs identified in the sesquiterpene metabolic pathway, respectively. (Red and blue circles indicate that the contents of metabolites in the stem metabolism group are up-regulated and down-regulated, respectively, compared to the content in the blade metabolism group (VIP > 1).) The circle size indicates the difference multiple (FC). (D) Protein interaction of differential genes in the metabolic pathways of allelochemicals. (E) Correlation network analysis among six differential sensing substances. Purple circles represent DAMs involved in phenylpropanoid metabolism, yellow circles represent DMAs involved in flavonoid metabolism, and green circles represent DMAs involved in sesquiterpene metabolism. The round and triangular borders represent the up- and down-regulation of metabolites, respectively. Red and blue lines represent positive (PPC > 0) and negative (PPC < 0) correlations of metabolites with genes. (F–H) Correlation network diagrams of phenylpropanoid metabolic pathway DAMs and DEGs, flavonoid metabolic pathway DAMs and DEGs, and sesquiterpene metabolic pathway DAMs and DEGs. Circles and pentagons represent genes and metabolites, respectively. Pink circles represent DEGs involved in phenylpropanoid metabolism, yellow circles represent DEGs involved in brass metabolism, and brown circles represent DEGs involved in sesquiterpene metabolism. Red and black borders indicate the up- and down-regulation of genes and metabolites, respectively. Red and black lines represent metabolites and genes that are positively correlated (PPC > 0) and negatively correlated (PPC < 0), respectively.
Paper: Transcriptome and Metabolome Analysis of the Synthesis Pathways of Allelochemicals in Eupatorium adenophorum. Wenwen Cheng, et al. ACS Omega. 2022 May 17;7(19):16803-16816. PMC9118424, F6
Pathway figure: Transcriptome and Metabolome Analysis of the Synthesis Pathways of Allelochemicals in Eupatorium adenophorum
